Complex: GPSM1-INSC complex
Organism: Homo sapiens
Complex Portal accession: CPX-21774
Also called: AGS3-INSC complex
Assembly: Heterodimer

A key regulator of asymmetric cell division in polarized progenitor cells, the complex plays a fundamental role in generating diverse cell types during development. It is essential for cell fate determination and the maintenance of tissue architecture, primarily through its ability to precisely control spindle orientation. Additionally, it may be involved in macroautophagy in intestinal cells and has been implicated in processes related to drug addiction.

Properties: GPSM1 shares high sequence similarity with GPSM2 (P81274), including an eight terminal tetratricopeptide repeat (TPR) domain to bind INSC, albeit with lower affinity. However GPSM1's role in spindle orientation is controversial and formation of the GPSM1-INSC complex may act as a functional antagonist to the formation of the GPSM2-INSC complex (CPX-10798) ,

Gene Ontology: raps-insc complex (GO:1990499); asymmetric cell division (GO:0008356); establishment of mitotic spindle orientation (GO:0000132)

Components:
- INSC (Protein inscuteable homolog, UniProt Q1MX18), 1 copy
- GPSM1 (G protein-signaling modulator 1, UniProt Q86YR5), 1 copy

hu.MAP: huMAP3_04034.1
Evidence: biological system reconstruction evidence based on paralogy evidence used in manual assertion (ECO:0005546)
References: PMID 16458856, PMID 22171003, PMID 22074847, PMID 39580365